N-hydroxythioamide S-beta-glucosyltransferase
KEGG ortholog K11820
Symbol: UGT74B1
EC: 2.4.1.195

[Reactions catalysed]
* UDP-glucose + Phenylacetothiohydroximate <=> UDP + Desulfoglucotropeolin (R03213)
* Indolylmethylthiohydroximate + UDP-glucose <=> Indolylmethyl-desulfoglucosinolate + UDP (R08164)
* 4-Methylthiobutylthiohydroximate + UDP-glucose <=> 3-Methylthiopropyl-desulfoglucosinolate + UDP (R08668)

[Pathways]
* Glucosinolate biosynthesis (map00966)
* Metabolic pathways (map01100)
* Biosynthesis of secondary metabolites (map01110)
* 2-Oxocarboxylic acid metabolism (map01210)

[Modules]
* Glucosinolate biosynthesis, tryptophan => glucobrassicin (M00370)
* Glucosinolate biosynthesis, homomethionine => glucoiberverin / dihomomethionine => glucoerucin (M01064)

[Functional classification]
* KEGG Orthology (KO) > Brite Hierarchies > Protein families: metabolism > Glycosyltransferases
* Enzymes > 2. Transferases > 2.4  Glycosyltransferases > 2.4.1  Hexosyltransferases > 2.4.1.195  N-hydroxythioamide S-beta-glucosyltransferase
* Glycosyltransferases > Others > Hydrophobic molecule

[Genes in model organisms]
* Arabidopsis thaliana (thale cress): UGT74B1

[Cross-references]
* GO: 0047251
* CAZy: GT1

[References]
* Grubb CD et al. Arabidopsis glucosyltransferase UGT74B1 functions in glucosinolate biosynthesis and auxin homeostasis. Plant J 40:893-908 (2004) doi:10.1111/j.1365-313X.2004.02261.x
